Olfr873 (MGI:MGI:3030707)
GO-CAM causal activity model. Organism: Mus musculus.

Annotated activities:
- Or7e177 acts causally upstream of or within G protein-coupled receptor signaling pathway [sequence alignment: PMID 14611657]
- Or7e177 acts causally upstream of or within sensory perception of smell [sequence alignment: PMID 14611657]
- Or7e177 has olfactory receptor activity [sequence alignment: PMID 14611657]
Other statements:
- Or7e177 (located in membrane) [sequence alignment: PMID 14611657]